HSP90B3P (heat shock protein 90kDa beta (Grp94), member 3, pseudogene)
Signalling relations curated in SPIKE. Organism: Homo sapiens.

- Member of: HSP90 (family)
- Interacts with: PAAF1 (IP) [PMID 17353931]; ZBTB16 (Y2H) [PMID 16169070]; BCAR3 (IP) [PMID 17353931]; PSMD6 (IP) [PMID 17353931]; PSMC4 (IP) [PMID 17353931]; PTN (Y2H) [PMID 16169070]; NDRG1 (IP) [PMID 17220478]; PRIM1 [PMID 14743216]; HLA-B (IP) [PMID 17353931]; IKBKE (IP) [PMID 17353931]; TRAF6 [PMID 14743216]